SLC8A2 (Homo sapiens): relations recorded in HumanCyc
These relations were computed from reaction records, so a cited paper may support only one of the underlying steps.

SLC8A2 catalyses a step that follows the step catalysed by HCN1; HCN2; HCN3; HCN4; MFSD4B; NALCN; SCLT1; SCN10A; SCN11A; SCN1A; SCN1B; SCN2A; SCN2B; SCN3A; SCN3B; SCN4A; SCN4B; SCN5A; SCN7A; SCN9A; SCNN1A; SCNN1B; SCNN1D; SCNN1G; SLC10A1.
SLC8A2 catalyses a step that follows the step catalysed by SLC17A1 [PMID 2484986, 8815811, 12406570, 12750889, 12759754, 12811560]; SLC17A2 [PMID 2484986, 8815811, 12406570, 12750889, 12759754, 12811560]; SLC17A3 [PMID 2484986, 8815811, 12406570, 12750889, 12759754, 12811560]; SLC1A1 [PMID 2484986, 7914198, 12406570, 14530974]; SLC1A2 [PMID 2484986, 7521911, 12406570, 14530974]; SLC1A3; SLC1A4 [PMID 2484986, 11824937, 12406570, 14502423, 14530974]; SLC1A5 [PMID 2484986, 8702519, 12406570, 14530974]; SLC1A6 [PMID 2484986, 12406570, 14530974]; SLC20A1 [PMID 2484986, 8041748, 8815811, 12406570, 12750889, 12759754 and 2 more]; SLC20A2 [PMID 12205090, 29216956]; SLC23A1 [PMID 2484986, 10471399, 10556483, 10556521, 10631088, 11396616 and 4 more]; SLC23A2; SLC24A1; SLC28A2 [PMID 2484986, 9435697, 12406570, 12856181]; SLC34A1; SLC34A2 [PMID 2484986, 8815811, 10610722, 12406570, 12750889, 12759754 and 3 more]; SLC34A3 [PMID 2484986, 8815811, 12406570, 12750889, 12759754, 12811560]; SLC38A1 [PMID 1348489, 1376926, 2484986, 7534987, 8954799, 10391915 and 11 more]; SLC38A2 [PMID 1348489, 2484986, 7534987, 8954799, 10747860, 10891391 and 9 more]; SLC38A5 [PMID 2484986, 10823827, 12406570, 12845534, 18195088]; SLC44A1; SLC4A10 [PMID 2484986, 12406570, 14722772]; SLC4A11; SLC4A5 [PMID 1374913, 8021246, 9235899, 9651366, 10347222, 10362779 and 8 more].
SLC8A2 catalyses a step that follows the step catalysed by SLC4A8 [PMID 2484986, 11133997, 12406570, 14722772]; SLC5A1 [PMID 1372904, 2484986, 2490366, 7537337, 7789985, 8063771 and 12 more]; SLC5A10 [PMID 1372904, 1415574, 2484986, 7537337, 7789985, 8282810 and 5 more]; SLC5A11 [PMID 1372904, 2484986, 7537337, 7789985, 12039040, 12133831 and 3 more]; SLC5A2 [PMID 1372904, 1415574, 2484986, 7537337, 7789985, 8282810 and 5 more]; SLC5A3 [PMID 1372904, 1415574, 2484986, 2490366, 7537337, 7789985 and 16 more]; SLC5A4; SLC5A5 [PMID 1372904, 2484986, 2490366, 7537337, 7789985, 8063771 and 10 more]; SLC5A7 [PMID 2484986, 11027560, 11068039, 12406570, 12675135]; SLC5A9 [PMID 1372904, 1415574, 2484986, 7537337, 7789985, 8282810 and 6 more]; SLC6A1 [PMID 2484986, 12406570, 12719981]; SLC6A11 [PMID 2484986, 12406570, 12719981]; SLC6A12 [PMID 2484986, 12406570, 12719981]; SLC6A13 [PMID 2484986, 12406570, 12719981]; SLC6A18 [PMID 19478081]; SLC6A2 [PMID 2484986, 12406570, 12719981]; SLC6A3 [PMID 2484986, 12406570, 12719981]; SLC6A4 [PMID 2484986, 12406570, 12719981]; SLC6A5 [PMID 2484986, 12406570, 12719981]; SLC6A6 [PMID 1324004, 2206910, 2484986, 8010975, 12406570, 12719981 and 4 more]; SLC6A7 [PMID 2484986, 12406570, 12719981]; SLC6A8 [PMID 2484986, 7953292, 12406570, 12719981]; SLC6A9; SLC9A1 [PMID 2484986, 2536298, 2581505, 7631746, 7759094, 8199403 and 5 more]; SLC9A2 [PMID 2484986, 2536298, 2581505, 7631746, 7759094, 8199403 and 5 more].
SLC8A2 catalyses a step that follows the step catalysed by SLC9A3 [PMID 2484986, 2536298, 2581505, 7631746, 7759094, 8199403 and 5 more]; SLC9A4 [PMID 2484986, 2536298, 2581505, 7631746, 7759094, 8199403 and 5 more]; SLC9A5; SLC9A6; SLC9A7 [PMID 2484986, 11279194, 12406570, 15522866]; SLC9A8 [PMID 2484986, 11279194, 12406570, 15522866]; SLC9A9; SLC9C1; SLC9C2.
SLC8A2 catalyses a step that precedes the step catalysed by HCN1; HCN2; HCN3; HCN4; MFSD4B; NALCN; SCLT1; SCN10A; SCN11A; SCN1A; SCN1B; SCN2A; SCN2B; SCN3A; SCN3B; SCN4A; SCN4B; SCN5A; SCN7A; SCN9A; SCNN1A; SCNN1B; SCNN1D; SCNN1G; SLC10A1.
SLC8A2 catalyses a step that precedes the step catalysed by SLC17A1 [PMID 2484986, 8815811, 12406570, 12750889, 12759754, 12811560]; SLC17A2 [PMID 2484986, 8815811, 12406570, 12750889, 12759754, 12811560]; SLC17A3 [PMID 1374913, 2484986, 8021246, 8815811, 12406570, 12750889 and 5 more]; SLC1A1 [PMID 2484986, 7914198, 12406570, 14530974]; SLC1A2 [PMID 2484986, 7521911, 12406570, 14530974]; SLC1A3; SLC1A4 [PMID 2484986, 11824937, 12406570, 14502423, 14530974]; SLC1A5 [PMID 2484986, 8702519, 12406570, 14530974]; SLC1A6 [PMID 2484986, 12406570, 14530974]; SLC20A1 [PMID 2484986, 8041748, 8815811, 12406570, 12750889, 12759754 and 2 more]; SLC20A2 [PMID 12205090, 29216956]; SLC23A1 [PMID 2484986, 10471399, 10556483, 10556521, 10631088, 11396616 and 4 more]; SLC23A2; SLC24A1; SLC28A2 [PMID 2484986, 9435697, 12406570, 12856181]; SLC34A1; SLC34A2 [PMID 2484986, 8815811, 10610722, 12406570, 12750889, 12759754 and 3 more]; SLC34A3 [PMID 2484986, 8815811, 12406570, 12750889, 12759754, 12811560]; SLC38A1 [PMID 1348489, 1376926, 2484986, 7534987, 8954799, 10391915 and 11 more]; SLC38A2 [PMID 1348489, 2484986, 7534987, 8954799, 10747860, 10891391 and 9 more]; SLC38A5 [PMID 2484986, 10823827, 12406570, 12845534, 18195088]; SLC44A1; SLC4A10 [PMID 2484986, 12406570, 14722772]; SLC4A11; SLC4A5 [PMID 1374913, 8021246, 9235899, 9651366, 10347222, 10362779 and 8 more].
SLC8A2 catalyses a step that precedes the step catalysed by SLC4A8 [PMID 2484986, 11133997, 12406570, 14722772]; SLC5A1 [PMID 1372904, 2484986, 2490366, 7537337, 7789985, 8063771 and 12 more]; SLC5A10 [PMID 1372904, 1415574, 2484986, 7537337, 7789985, 8282810 and 5 more]; SLC5A11 [PMID 1372904, 2484986, 7537337, 7789985, 12039040, 12133831 and 3 more]; SLC5A2 [PMID 1372904, 1415574, 2484986, 7537337, 7789985, 8282810 and 5 more]; SLC5A3 [PMID 1372904, 1415574, 2484986, 2490366, 7537337, 7789985 and 16 more]; SLC5A4; SLC5A5 [PMID 1372904, 2484986, 2490366, 7537337, 7789985, 8063771 and 10 more]; SLC5A7 [PMID 2484986, 11027560, 11068039, 12406570, 12675135]; SLC5A9 [PMID 1372904, 1415574, 2484986, 7537337, 7789985, 8282810 and 6 more]; SLC6A1 [PMID 2484986, 12406570, 12719981]; SLC6A11 [PMID 2484986, 12406570, 12719981]; SLC6A12 [PMID 2484986, 12406570, 12719981]; SLC6A13 [PMID 2484986, 12406570, 12719981]; SLC6A18 [PMID 19478081]; SLC6A2 [PMID 2484986, 12406570, 12719981]; SLC6A3 [PMID 2484986, 12406570, 12719981]; SLC6A4 [PMID 2484986, 12406570, 12719981]; SLC6A5 [PMID 2484986, 12406570, 12719981]; SLC6A6 [PMID 1324004, 2206910, 2484986, 8010975, 12406570, 12719981 and 4 more]; SLC6A7 [PMID 2484986, 12406570, 12719981]; SLC6A8 [PMID 2484986, 7953292, 12406570, 12719981]; SLC6A9; SLC9A1 [PMID 2484986, 2536298, 2581505, 7631746, 7759094, 8199403 and 5 more]; SLC9A2 [PMID 2484986, 2536298, 2581505, 7631746, 7759094, 8199403 and 5 more].
SLC8A2 catalyses a step that precedes the step catalysed by SLC9A3 [PMID 2484986, 2536298, 2581505, 7631746, 7759094, 8199403 and 5 more]; SLC9A4 [PMID 2484986, 2536298, 2581505, 7631746, 7759094, 8199403 and 5 more]; SLC9A5; SLC9A6 [PMID 1374913, 8021246, 11940519, 12406570, 15522866, 18342287 and 5 more]; SLC9A7 [PMID 1374913, 2484986, 8021246, 11279194, 11940519, 12406570 and 3 more]; SLC9A8 [PMID 1374913, 2484986, 8021246, 11279194, 12406570, 15522866 and 2 more]; SLC9A9 [PMID 1374913, 8021246, 12406570, 15522866, 18621663, 20298697 and 1 more]; SLC9C1; SLC9C2.
SLC8A2 controls transport of the chemical calcium(2+) [PMID 1374913, 2484986, 8021246, 12406570, 20298697, 26421717]; sodium(1+) [PMID 1374913, 8021246, 12406570, 20298697, 26421717].